# 50S ribosomal protein L31 (rpmE, b3936, UniProt P0A7M9)

Organism: Escherichia coli K-12 MG1655
General function: translation
Specific function: Binds the 23S rRNA.

## Gene Ontology
Function: cytosolic large ribosomal subunit; rRNA binding; structural constituent of ribosome; translation; zinc ion binding